# DLX3 (distal-less homeobox 3)

Organism: Homo sapiens
Source: CollecTRI2
Regulator class: DNA-binding transcription factor
Content: signed links from curated resources and from text mining of abstracts (ExTRI2); counts in brackets are statements of an increase or a decrease

Activated targets (25):
- AHR (aryl hydrocarbon receptor): ExTRI2 (3 up, 0 down); PMID 27777986
- ESX1 (ESX homeobox 1): ExTRI2, GEREDB (3 up, 0 down); PMID 16687405, 9874789
- DMP1 (dentin matrix acidic phosphoprotein 1): ExTRI2 (3 up, 0 down); PMID 37790473, 23063225
- HSD3B1 (hydroxy-delta-5-steroid dehydrogenase, 3 beta- and steroid delta-isomerase 1): ExTRI2 (6 up, 0 down); PMID 16079257, 21802725, 11773066, 15131259, 22113468
- CGA (glycoprotein hormones, alpha polypeptide): ExTRI2, TRRUST (2 up, 1 down); PMID 22446105, 23371388, 18403486
- RUNX2 (RUNX family transcription factor 2): ExTRI2, SIGNOR, NTNU Curated (11 up, 1 down); PMID 17060321, 30277585, 24948010, 17950683, 18701816
- DSPP (dentin sialophosphoprotein): ExTRI2 (13 up, 0 down); PMID 22351765, 37790473, 28883412, 23063225, 31847675, 35220830
- KRT14 (keratin 14): ExTRI2; PMID 11058088
- CRH (corticotropin releasing hormone): ExTRI2; PMID 30231016
- KLK4 (kallikrein related peptidase 4): ExTRI2, NTNU Curated (6 up, 0 down); PMID 22243224, 38006713, 25815730
- DES (desmin): ExTRI2; PMID 17950683
- MYOD1 (myogenic differentiation 1): ExTRI2; PMID 17950683
- ENAM (enamelin): ExTRI2 (6 up, 0 down); PMID 25815730, 22243224
- AMELX (amelogenin X-linked): ExTRI2 (8 up, 0 down); PMID 25815730, 38006713, 22243224
- ODAM (odontogenic, ameloblast associated): ExTRI2 (7 up, 0 down); PMID 25815730, 38006713
- ALPP (alkaline phosphatase, placental): ExTRI2 (2 up, 0 down); PMID 23063225, 33655330
- BGLAP (bone gamma-carboxyglutamate protein): ExTRI2, NTNU Curated (6 up, 2 down); PMID 15456894, 17950683, 17060321, 24948010, 33655330
- H19 (H19 imprinted maternally expressed transcript): ExTRI2 (2 up, 0 down); PMID 28963438, 31029881
- DKK1 (dickkopf Wnt signaling pathway inhibitor 1): ExTRI2 (3 up, 0 down); PMID 30524303
- DSP (desmoplakin): ExTRI2; PMID 28883412
- GNRHR (gonadotropin releasing hormone receptor): ExTRI2 (3 up, 0 down); PMID 7209572, 9627120, 23371388
- CHGA (chromogranin A): ExTRI2; PMID 22446105
- CDKN1A (cyclin dependent kinase inhibitor 1A): ExTRI2; PMID 26522723
- MMP9 (matrix metallopeptidase 9): ExTRI2 (3 up, 0 down); PMID 23657566
- NES (nestin): ExTRI2; PMID 23063225

Repressed targets (11):
- DKK4 (dickkopf Wnt signaling pathway inhibitor 4): ExTRI2; PMID 31202458
- GCM1 (GCM transcription factor 1): ExTRI2; PMID 28515447
- IGF1 (insulin like growth factor 1): ExTRI2; PMID 28718809
- MAPK1 (mitogen-activated protein kinase 1): ExTRI2; PMID 26522723
- MYF5 (myogenic factor 5): ExTRI2; PMID 35529491
- NOMO1 (NODAL modulator 1): ExTRI2 (0 up, 2 down); PMID 28963438
- PGF (placental growth factor): ExTRI2 (8 up, 4 down); PMID 27996093, 29743241, 17110422, 28515447, 22819041
- PRKCA (protein kinase C alpha): ExTRI2; PMID 28186503
- SOX10 (SRY-box transcription factor 10): ExTRI2; PMID 33091368
- SP7 (Sp7 transcription factor): ExTRI2 (1 up, 1 down); PMID 24948010, 28883412, 17950683
- TP63 (tumor protein p63): ExTRI2 (0 up, 2 down); PMID 21520071, 19282665

Targets with no sign in the literature, given a positive sign by the database's default rules (18):
- DLX6 (distal-less homeobox 6): ExTRI2; PMID 24948010
- PAX2 (paired box 2): GEREDB; PMID 15459102
- TNFRSF11B (TNF receptor superfamily member 11b): ExTRI2; PMID 24948010
- BMP4 (bone morphogenetic protein 4): GEREDB; PMID 15581883
- MEPE (matrix extracellular phosphoglycoprotein): ExTRI2; PMID 24948010
- GATA3 (GATA binding protein 3): ExTRI2; PMID 24280726
- ACVR1 (activin A receptor type 1): ExTRI2; PMID 18948634
- PAX8 (paired box 8): GEREDB; PMID 15459102
- ENPP1 (ectonucleotide pyrophosphatase/phosphodiesterase 1): ExTRI2; PMID 24948010
- KRT28 (keratin 28): ExTRI2; PMID 36630508
- HOXC13 (homeobox C13): ExTRI2; PMID 24280726
- PPARG (peroxisome proliferator activated receptor gamma): ExTRI2; PMID 23831639
- DLX4 (distal-less homeobox 4): GEREDB; PMID 9551183
- GATA2 (GATA binding protein 2): ExTRI2; PMID 23831639
- KRT25 (keratin 25): ExTRI2; PMID 36630508
- DLX5 (distal-less homeobox 5): ExTRI2; PMID 24948010
- IBSP (integrin binding sialoprotein): ExTRI2; PMID 24948010
- MAPT (microtubule associated protein tau): GEREDB; PMID 18322277
